methylbutenol biosynthesis

Organisms with evidence: Pinus ponderosa, Pinus sabiniana
Source: PlantCyc 17.0

Steps:
1. prenyl pyrophosphate + H2O => isoprenyl alcohol + pyrophosphate (RXN-12646)
   enzyme: methylbutenol synthase [Pinus sabiniana], gene not recorded. Note: An enzyme preparation from pine needles of Pinus sabiniana was partially purified and characterized for its biochemical properties. The enzyme catalyzes the conversion of dimethylallyl diphosphate to methylbutenol via the methylerythritol phosphate pathway. This enzyme is distinct from the analogous linalool synthase, as it carries no specificity for geranyl diphosphate [PMID 11097185]. The enzyme requires Mn2+ for activity.
   enzyme: 2-methyl-3-buten-2-ol synthase [Pinus sabiniana], encoded by Tps-MBO1; evidence: PMID 21504898. Note: A cDNA clone was isolated from pine needles of Pinus sabiniana. The DNA was recombinantly expressed in E.coli and the protein was characterized. The enzyme catalyzes the synthesis of methylbutenol from dimethylallyl diphosphate via the methylerythritol phosphate pathway. The enzyme is similar to isoprene synthases but requires divalent cations. Modelling studies show the presence of three phenylalanine residues which constrict the active site and maybe responsible for making this enzyme a hemiterpene synthase rather than a monoterpene synthase.

Genes (1): Tps-MBO1

Identifier: PWY-6913
Pathway class: Hemiterpene Biosynthesis
Expected taxonomic range: Pinidae
References: PMID 11097185, 21504898, 12114581, 16668590, 11469599

Summary:
Pine species growing in the Western USA emit volatiles such as 2-methyl-3-buten-2-ol (MBO), a hemiterpene. The five carbon alcohol (MBO) is released in large enough quantities to affect the ozone layer and impact global warming [PMID 11469599]. MBO is structurally similar to isoprene, because of its effect on immediate atmosphere, the biosynthesis of MBO from needles of pine species is under active investigation. It has been demonstrated that MBO is primarily formed via the DOXP/MEP pathway. The enzyme that catalyses the conversion of dimethylallyl diphosphate (DMAPP) to MBO has been isolated from Pinus sabiniana [PMID 21504898] and called methylbutenol synthase. This enzyme is bifunctional, produces MBO and isoprene in a 90:1 ratio. Phylogenetic analysis of the methylbutenol synthase belongs to the class of gymnosperm monoterpene synthases (TPS-d1) [PMID 21504898].
